IMP biosynthesis via de novo pathway in Chlorobium phaeobacteroides (strain BS1)

Class: Purine metabolism

Sub-pathway: 5-amino-1-(5-phospho-D-ribosyl)imidazole-4-carboxamide from 5-amino-1-(5-phospho-D-ribosyl)imidazole-4-carboxylate
Step 1 of 2: Phosphoribosylaminoimidazole-succinocarboxamide synthase, gene purC (Cphamn1_1105), UniProt B3EQL0, EC 6.3.2.6
  5-amino-1-(5-phospho-D-ribosyl)imidazole-4-carboxylate + L-aspartate + ATP = (2S)-2-[5-amino-1-(5-phospho-beta-D-ribosyl)imidazole-4-carboxamido]succinate + ADP + phosphate + 2 H(+) [RHEA:22628]
  Evidence for the pathway: by sequence model

Sub-pathway: 5-formamido-1-(5-phospho-D-ribosyl)imidazole-4-carboxamide from 5-amino-1-(5-phospho-D-ribosyl)imidazole-4-carboxamide (10-formyl THF route)
Step 1 of 1: Bifunctional purine biosynthesis protein PurH, gene purH (Cphamn1_1877), UniProt B3ELV3, EC 2.1.2.3, 3.5.4.10
  (6R)-10-formyltetrahydrofolate + 5-amino-1-(5-phospho-beta-D-ribosyl)imidazole-4-carboxamide = 5-formamido-1-(5-phospho-D-ribosyl)imidazole-4-carboxamide + (6S)-5,6,7,8-tetrahydrofolate [RHEA:22192]
  IMP + H2O = 5-formamido-1-(5-phospho-D-ribosyl)imidazole-4-carboxamide [RHEA:18445]
  Evidence for the pathway: by sequence model

Sub-pathway: IMP from 5-formamido-1-(5-phospho-D-ribosyl)imidazole-4-carboxamide
Step 1 of 1: Bifunctional purine biosynthesis protein PurH, gene purH (Cphamn1_1877), UniProt B3ELV3, EC 2.1.2.3, 3.5.4.10
  (6R)-10-formyltetrahydrofolate + 5-amino-1-(5-phospho-beta-D-ribosyl)imidazole-4-carboxamide = 5-formamido-1-(5-phospho-D-ribosyl)imidazole-4-carboxamide + (6S)-5,6,7,8-tetrahydrofolate [RHEA:22192]
  IMP + H2O = 5-formamido-1-(5-phospho-D-ribosyl)imidazole-4-carboxamide [RHEA:18445]
  Evidence for the pathway: by sequence model
